GPR42
Organism: Homo sapiens
Protein name: G protein-coupled receptor 42

Ligands in cell-cell communication lists:
- ADIPOQ (Adiponectin): listed by CellPhoneDB (via LIANA), CellTalkDB, LIANA consensus, NicheNet v2; PMID 32103204
- FAM3C (Protein FAM3C): listed by CellPhoneDB (via LIANA), LIANA consensus, NicheNet v2
- CCL4L1 (C-C motif chemokine 4-like): listed by CellPhoneDB (via LIANA), LIANA consensus